ispinesib
organism not stated, Comparative Toxicogenomics Database, MeSH C508757

Ispinesib results in decreased activity of protein:
- KIF11 (PMID 21899292)
